Automatic matches of the figure's words to Homo sapiens gene names (unchecked): CD4, CD80, CD86, CD55, C3, TIRAP, MYD88, IRF3, IRF7, FH

Caption: Schematic representation of immune-mediated podocyte injury. Podocytes interact with immune cells through major histocompatibility complex type I (MHC I) and II (MHC II) but also possess co-stimulatory molecules for B lymphocytes (CD86) and for T lymphocytes (CD80). Imbalance between effector and regulatory T lymphocytes, interleukin/cytokine synthesis, and B cell-mediated antibody synthesis against podocyte structures can occur due to podocyte interaction with immune cells. Toll-like receptors (TLRs) can detect signals like pathogen-related molecular patterns (PAMPs) and damage-related molecular pattern (DAMPs) both from outside (e.g., lipopolysaccharide, lipids, and proteins) and within the cell (e.g., free nucleic acids). Upon binding TLRs, increased transcription of inflammatory genes (NF-kß, IRF3, IRF7, and AP1) and inflammasome activation are mediated through intracellular signaling proteins such as TIRAP, MyD88 and MAPK, ultimately resulting in cytoskeleton rearrangement and apoptosis. Interleukin receptors (IL Rs) and interferon receptors (INF Rs) also increase the transcription of inflammatory and profibrotic factors through the JAK/STAT signaling pathway. Complement-mediated podocyte injury can occur due to sub-lytic amounts of membrane attack complex (MAC). The activation of the NF-kß pathway and a rapid increase in intracellular Ca2+ induce NFk-ß-mediated inflammatory response, mitochondrial stress, oxidative stress, and endoplasmic reticulum stress. The lack of inhibitor factors such as CD55 or complement factor H (FH) can trigger and intensify MAC production. This figure was created with BioRender.com
Paper: The Spectrum of Minimal Change Disease/Focal Segmental Glomerulosclerosis: From Pathogenesis to Proteomic Biomarker Research. Yuriy Maslyennikov, et al. Int J Mol Sci. 2025 Mar;26(6). PMC11941885, F2
Pathway figure: Immune-mediated podocyte injury
